Sting1 (MGI:MGI:1919762)
Organism: Mus musculus
Type: Gene Ontology causal activity model

Annotated activities:
- Sting1 acts causally upstream of or within cellular response to interferon-beta [mutant phenotype: PMID 21892174]
- Sting1 acts causally upstream of or within defense response to virus [mutant phenotype: PMID 21892174]
- Sting1 acts causally upstream of or within regulation of inflammatory response [genetic interaction: PMID 28069950]
- Sting1 acts causally upstream of or within regulation of metabolic process [genetic interaction: PMID 28069950]
- Sting1 acts causally upstream of or within regulation of gene expression [genetic interaction: PMID 23160154]
- Sting1 acts causally upstream of or within positive regulation of transcription by RNA polymerase II (input Ifnb1) [direct assay: PMID 21892174]
- Sting1 has protein binding; input Ddx41 [physical interaction: PMID 21892174]
Other statements:
- Sting1 (located in Golgi apparatus (part of fibroblast)) [direct assay: PMID 19926846]
- Sting1 (located in endoplasmic reticulum (part of fibroblast)) [direct assay: PMID 19926846]
- Sting1 (located in endoplasmic reticulum) [direct assay: PMID 21892174]
- Sting1 (located in peroxisome) [direct assay: PMID 22745163]